# nucleotide-excision repair factor 2 complex
Organism: Saccharomyces cerevisiae S288C
Source: CYC2008 curated catalogue

Subunits:
- RAD23
- RAD4

Method: Co-purification
References: PMID 7768886